Cd74: innate immunity interactions
Curated in InnateDB. Organism: Mus musculus.

- Cd74 interacts with Irf8 (physical association; Cd74 dna). chromatin immunoprecipitation array, macrophage, ascites, PMID 21731497
- Egr2 interacts with Cd74 (physical association; Cd74 dna). chromatin immunoprecipitation assay, CD4-positive helper T cell, lymphoid tissue, PMID 23548837